MNXR121988: flavone synthase II

Reaction: a reduced flavin + O2 + (2S)-naringenin = an oxidized flavin + apigenin + 2 H2O
Not balanced or not checked.
Compounds:
- a reduced flavin (MNXM728238; chebi:62787), C12H11N4O2*, charge 0, SMILES [*]N1C2=CC(C)=C(C)C=C2NC2=C1NC(=O)NC2=O
- O2 (MNXM735438; chebi:15379), O2, charge 0, SMILES O=O
- (2S)-naringenin (MNXM738152; chebi:17846), C15H12O5, charge 0, SMILES O=C1C[C@@H](C2=CC=C(O)C=C2)OC2=CC(O)=CC(O)=C12
- an oxidized flavin (MNXM729100; chebi:60531), C12H8N4O2*, charge -1, SMILES [*]N1C2=CC(C)=C(C)C=C2N=C2C(=O)[N-]C(=O)N=C21
- apigenin (MNXM879; chebi:58470), C15H9O5, charge -1, SMILES O=C1C=C(C2=CC=C(O)C=C2)OC2=C1C(O)=CC([O-])=C2
- H2O (WATER; mnx:WATER), H2O, charge 0, SMILES [H]O[H]
EC numbers: 1.14.19.76 (flavone synthase II)

The same reaction in each source database:
- MetaCyc RXN-7650: (2S)-naringenin + a reduced [NADPH-hemoprotein reductase] + dioxygen => apigenin + an oxidized [NADPH-hemoprotein reductase] + 2 H2O + H+
